One subsystem of Published model iCR744, a genome-scale metabolic model of an organism that the file does not name: 10 reactions and 13 genes.
The model file names no subsystems; reactions are grouped by the subsystem or pathway that their identifiers have in BiGG, VMH, KEGG or MetaCyc, so a group may be only a fragment of its pathway.

1. phosphoribosylpyrophosphate synthetase, EC 2.7.6.1
   atp + r5p ⇌ amp + h + prpp  (cytoplasm)
   Genes: Rfer_1660 or Rfer_0391

2. ATP phosphoribosyltransferase, EC 2.4.2.17
   atp + prpp → ppi + prbatp  (cytoplasm)
   Genes: Rfer_2945

3. phosphoribosyl-ATP pyrophosphatase, EC 3.6.1.31
   h2o + prbatp → h + ppi + prbamp  (cytoplasm)
   Genes: Rfer_2953

4. phosphoribosyl-AMP cyclohydrolase, EC 3.5.4.19
   h2o + h + prbamp → prfp  (cytoplasm)
   Genes: Rfer_2952

5. 1-(5-phosphoribosyl)-5-[(5-phosphoribosylamino)methylideneamino)imidazole-4-carboxamide isomerase, EC 5.3.1.16
   prfp ⇌ prlp  (cytoplasm)
   Genes: Rfer_2950

6. Imidazole-glycerol-3-phosphate synthase, EC 2.4.2.-, 4.1.3.-, 4.3.2.
   gln-L + prlp → aicar + eig3p + glu-L + 2 h  (cytoplasm)
   Genes: Rfer_2949 and Rfer_2951

7. imidazoleglycerol-phosphate dehydratase, EC 4.2.1.19
   eig3p + h → h2o + imacp  (cytoplasm)
   Genes: Rfer_2948

8. histidinol-phosphate transaminase, EC 2.6.1.9
   glu-L + imacp → akg + h + hisp  (cytoplasm)
   Genes: Rfer_2947 or Rfer_1409

9. histidinol-phosphatase, EC 3.1.3.15
   h2o + hisp → histd + pi  (cytoplasm)
   Genes: Rfer_3694

10. histidinol dehydrogenase, EC 1.1.1.23
   h2o + histd + 2 nad → 3 h + his-L + 2 nadh  (cytoplasm)
   Genes: Rfer_2946

Genes: Rfer_2945, Rfer_2946, Rfer_3694, Rfer_2947, Rfer_1409, Rfer_2949, Rfer_2951, Rfer_2948, Rfer_2952, Rfer_2953, Rfer_2950, Rfer_1660, Rfer_0391

Subsystem: Histidine metabolism